Reaction catalysed:
- 9,9'-di-cis-zeta-carotene + 2 a quinone = 7,7',9,9'-tetra-cis-lycopene + 2 a quinol
Rhea reactions: 9,9'-di-cis-zeta-carotene + 2 a quinone = 7,7',9,9'-tetra-cis-lycopene + 2 a quinol (RHEA:30955)
Cofactors recorded on its proteins: NAD(+) (7), NADP(+) (7), FAD (7), decylplastoquinone (3), 6-decylubiquinone (3)
Pathways recorded on its proteins:
- Carotenoid biosynthesis; lycopene biosynthesis (10)

Swiss-Prot proteins (10 in 10 organisms):
- Arabidopsis thaliana (Mouse-ear cress): ZDS1 (Q38893)
- Capsicum annuum (Capsicum pepper): ZDS (Q9SMJ3)
- Narcissus pseudonarcissus (Daffodil): ZDS1 (O49901)
- Nostoc sp. (strain PCC 7120 / SAG 25.82 / UTEX 2576): crtQ (Q9R6X4)
- Oncidium hybrid cultivar (Orchid): ZDS (C3VEQ0)
- Solanum lycopersicum (Tomato) (Lycopersicon esculentum): ZDS (Q9SE20)
- Synechococcus elongatus (strain ATCC 33912 / PCC 7942 / FACHB-805) (Anacystis nidulans R2): zds (Q31N27)
- Synechocystis sp. (strain ATCC 27184 / PCC 6803 / Kazusa): crtQ (P74306)
- Tagetes erecta (African marigold): Q9FV46
- Zea mays (Maize): ZDS1 (Q9ZTP4)

This is EC 1.3.5.6, 9,9'-di-cis-zeta-carotene desaturase.
Other names: ZDS; zeta-carotene desaturase
Class: Oxidoreductases (EC 1.-.-.-) > Acting on the CH-CH group of donors (EC 1.3.-.-) > With a quinone or related compound as acceptor (EC 1.3.5.-)
Comments:
- This enzyme is involved in carotenoid biosynthesis in plants and cyanobacteria.
- Formerly EC 1.14.99.30.
